Pathway figure: GABAergic inhibition plays a fundamental role in the visual system
Paper: Altered GABAergic signaling and chloride homeostasis in eye movement circuits during late neurodevelopment: implications for Alzheimer’s disease therapy. Christophe Porcher, et al. Front Pharmacol. 2025;16(NA). PMC12602411, F5

Caption: GABAergic inhibition plays a fundamental role in the visual system. (A) As the main inhibitory neurotransmitter in the central nervous system, GABA enables the fine regulation of neuronal excitability and actively participates in the selection of visual information. Its action begins early, at the level of the retina, where it modulates neuronal circuits involved in the initial processing of light signals and contributes to the spatiotemporal encoding of visual information. The regulation of pupil size mainly depends on autonomic circuits within the brainstem such as the Edinger-Westphal nucleus (EWN) and Locus coeruleus (LC). Throughout the stages of visual information integration, GABAergic inhibition shapes and modulates signal transmission, enhancing contrast and the selectivity of neuronal responses. In the ventral visual pathway, it contributes to object formation and recognition (percept formatting), while in the dorsal pathway, it is involved in the selection of salient information and the management of automatic visual attention, in interaction with dorso-ventral attentional control networks. GABAergic inhibition also plays a role in the voluntary orientation of visual attention (dorso-dorsal visual attentional system) according to behavioral and homeostatic needs and contributes to the overall regulation of visual behavior. The analysis of oculomotor responses—whether intrinsic (pupillary responses) or extrinsic (eye movements) —provides an objective tool for studying these mechanisms of integration and regulation of visual information. SC (Superior Colliculus), LGN (lateral geniculate nucleus), PULV (pulvinar), VAS (visual attention system). (B) GABAergic interneurons receive excitatory input and release GABA, which activates GABAA receptors on target neurons. Activation of these receptors causes an influx of Cl− ions, hyperpolarizing the membrane and making it more difficult to generate an action potential. This mechanism acts as a filter: it selects strong or relevant signals and prevents the propagation of weak or irrelevant signals, thereby ensuring precise control of neuronal transmission. This GABAergic filtering thus enables the active selection of signals transmitted within neural circuits, preventing overload and promoting the accuracy of brain responses
